A lipid-related gene of Homo sapiens (LIPID MAPS Proteome Database).

EC Number: 1.1.4.1
Summary: Vitamin K is essential for blood clotting but must be enzymatically activated. This enzymatically activated form of vitamin K is a reduced form required for the carboxylation of glutamic acid residues in some blood-clotting proteins. The product of this gene encodes the enzyme that is responsible for reducing vitamin K 2,3-epoxide to the enzymatically activated form. Fatal bleeding can be caused by vitamin K deficiency and by the vitamin K antagonist warfarin, and it is the product of this gene that is sensitive to warfarin. In humans, mutations in this gene can be associated with deficiencies in vitamin-K-dependent clotting factors and, in humans and rats, with warfarin resistance. Two pseudogenes have been identified on chromosome 1 and the X chromosome. Two alternatively spliced transcripts encoding different isoforms have been described. [provided by RefSeq, Jul 2008]
Catalytic Activity: 2-methyl-3-phytyl-1,4-naphthoquinone + oxidized dithiothreitol = 2,3-epoxy-2,3-dihydro-2-methyl-3-phytyl- 1,4-naphthoquinone + 1,4-dithiothreitol. {ECO
Disease: Combined deficiency of vitamin K-dependent clotting factors 2 (VKCFD2) [MIM
Disease: Coumarin resistance (CMRES) [MIM
Enzyme Regulation: Inhibited by warfarin (coumadin). {ECO
Function: Involved in vitamin K metabolism. Catalytic subunit of the vitamin K epoxide reductase (VKOR) complex which reduces inactive vitamin K 2,3-epoxide to active vitamin K. Vitamin K is required for the gamma-carboxylation of various proteins, including clotting factors, and is required for normal blood coagulation, but also for normal bone development. {ECO
Similarity: Belongs to the VKOR family.
Subcellular Location: Endoplasmic reticulum membrane {ECO
Tissue Specificity: Expressed at highest levels in fetal and adult liver, followed by fetal heart, kidney, and lung, adult heart, and pancreas.
KEGG pathways: Ubiquinone and other terpenoid-quinone biosynthesis
Reactome pathways: Gamma-carboxylation, transport, and amino-terminal cleavage of proteins; PTM: gamma carboxylation, hypusine formation and arylsulfatase activation
GO function: quinone binding (IEA); vitamin-K-epoxide reductase (warfarin-sensitive) activity (IDA)
GO process: blood coagulation (IMP); bone development (ISS); cellular protein metabolic process (TAS); drug metabolic process (IMP); peptidyl-glutamic acid carboxylation (IMP); post-translational protein modification (TAS); vitamin K metabolic process (IDA)
GO component: endoplasmic reticulum membrane (TAS); integral component of membrane (IEA)
Domains: Vitamin K epoxide reductase

Together, these records describe VKORC1, vitamin K epoxide reductase complex, subunit 1 (Homo sapiens).